Abscisic Acid
Homo sapiens, Comparative Toxicogenomics Database, MeSH D000040

Interactions in context:
- CCL2 protein results in increased secretion of Abscisic Acid (PMID 24211328)
- fluridone inhibits the reaction [CCL2 protein results in increased secretion of Abscisic Acid] (PMID 24211328)
